EC 5.6.2.2: DNA topoisomerase (ATP-hydrolysing) (BRENDA) (part 13 of 13)

Manohar, M.; Choi, H.W.; Manosalva, P.; Austin, C.A.; Peters, J.E.; Klessig, D.F. Plant and human MORC proteins have DNA-modifying activities similar to type II topoisomerases, but require one or more additional factors for full activity (2017), Mol. Plant Microbe Interact., 30, 87-100 .
Organisms: Homo sapiens, Solanum lycopersicum
Substrates and products: ATP + catenated kinetoplast DNA -> ADP + phosphate + decatenated kinetoplast DNA [Homo sapiens, Solanum lycopersicum]; ATP + decatenated DNA -> ADP + phosphate + catenated DNA [Homo sapiens, Solanum lycopersicum]; ATP + negatively supercoiled pER8:hemagglutinin plasmid DNA -> ADP + phosphate + relaxed pER8:hemagglutinin plasmid DNA [Homo sapiens, Solanum lycopersicum]; ATP + supercoiled pUC19 DNA -> ADP + phosphate + nicked pUC19 DNA [Homo sapiens, Solanum lycopersicum]; ATP + supercoiled pUC19 DNA -> ADP + phosphate + relaxed pUC19 DNA [Homo sapiens, Solanum lycopersicum]
Metals and ions: Mg2+ (required for ATPase activity) [Homo sapiens, Solanum lycopersicum]; Mn2+ (required for ATPase activity) [Homo sapiens, Solanum lycopersicum]; not influenced by K+, Na+, or Ni2+ [Homo sapiens, Solanum lycopersicum]
Inhibitors (-): etoposide (the ATPase inhibitor does not affect the DNA relaxation and catenation activities of the enzyme) [Homo sapiens, Solanum lycopersicum]; geldanamycin (geldanamycin suppresses the ATPase activity of the enzyme) [Homo sapiens, Solanum lycopersicum]; radicicol (radicicol suppresses the ATPase activity of the enzyme) [Homo sapiens, Solanum lycopersicum]; razoxane (the ATPase inhibitor does not affect the DNA relaxation and catenation activities of the enzyme) [Homo sapiens, Solanum lycopersicum]; salicylic acid (salicylic acid suppresses the ATPase and decatenation but not relaxation activity of the enzyme) [Homo sapiens, Solanum lycopersicum]
Names used: DNA topoisomerase II [Homo sapiens, Solanum lycopersicum]; microrchidia protein [Homo sapiens, Solanum lycopersicum]; MORC1 [Homo sapiens, Solanum lycopersicum]; topo II [Homo sapiens, Solanum lycopersicum]

Nielsen, C.F.; Huttner, D.; Bizard, A.H.; Hirano, S.; Li, T.N.; Palmai-Pallag, T.; Bjerregaard, V.A.; Liu, Y.; Nigg, E.A.; Wang, L.H.; Hickson, I.D. PICH promotes sister chromatid disjunction and co-operates with topoisomerase II in mitosis (2015), Nat. Commun., 6, 8962 .
Organisms: Gallus gallus
Substrates and products: ATP + catenated DNA -> ADP + phosphate + decatenated DNA
Metals and ions: Mg2+ (10 mM used in assay conditions)
Activators (+): PICh protein (purified PICH protein strongly stimulates the catalytic decatenation activity of the enzyme in vitro)
Inhibitors (-): ICRF-193
Function: physiological function (PICh protein and the enzyme cooperate to prevent chromosome missegregation events in mitosis)
Source tissue: DT-40 cell
Names used: Topo IIalpha; topoisomerase IIalpha

Ziraldo, R.; Hanke, A.; Levene, S.D. Kinetic pathways of topology simplification by type-II topoisomerases in knotted supercoiled DNA (2019), Nucleic Acids Res., 47, 69-84 .
Organisms: Homo sapiens
Substrates and products: ATP + knotted supercoiled DNA -> ADP + phosphate + unknotted relaxed DNA
Metals and ions: Mg2+ (required)
Activators (+): enzyme activity is significantly enhanced in DNA molecules that maintain a supercoiled state with constant torsional tension
Names used: type-II topoisomerase

Jeankumar, V.U.; Reshma, R.S.; Janupally, R.; Saxena, S.; Sridevi, J.P.; Medapi, B.; Kulkarni, P.; Yogeeswari, P.; Sriram, D. Enabling the (3 + 2) cycloaddition reaction in assembling newer anti-tubercular lead acting through the inhibition of the gyrase ATPase domain lead optimization and structure activity profiling (2015), Org. Biomol. Chem., 13, 2423-2431 .
Organisms: Mycobacterium tuberculosis, Mycobacterium tuberculosis H37Rv, Mycolicibacterium smegmatis
Substrates and products: ATP + supercoiled pBR322 DNA -> ADP + phosphate + relaxed pBR322 DNA [Mycolicibacterium smegmatis, Mycobacterium tuberculosis, Mycobacterium tuberculosis H37Rv]
Inhibitors (-): 4-((1-(2-oxo-2H-chromen-3-yl)-1H-1,2,3-triazol-5-yl)methoxy)-2-(pyridin-2-yl)thiazole-5-carboxylic acid [Mycobacterium tuberculosis, Mycolicibacterium smegmatis]; 4-((1-(2-oxo-2H-chromen-3-yl)-1H-1,2,3-triazol-5-yl)methoxy)-2-(pyridin-3-yl)thiazole-5-carboxamide [Mycobacterium tuberculosis, Mycolicibacterium smegmatis]; 4-((1-(2-oxo-2H-chromen-3-yl)-1H-1,2,3-triazol-5-yl)methoxy)-2-(pyridin-3-yl)thiazole-5-carboxylic acid [Mycobacterium tuberculosis, Mycolicibacterium smegmatis]; 4-((1-(2-oxo-2H-chromen-3-yl)-1H-1,2,3-triazol-5-yl)methoxy)-2-phenylthiazole-5-carboxylic acid [Mycobacterium tuberculosis, Mycolicibacterium smegmatis]; 4-((1-(7-hydroxy-2-oxo-2H-chromen-3-yl)-1H-1,2,3-triazol-5-yl)methoxy)-2-(pyridin-2-yl)thiazole-5-carboxylic acid [Mycobacterium tuberculosis, Mycolicibacterium smegmatis]; 4-((1-(7-hydroxy-2-oxo-2H-chromen-3-yl)-1H-1,2,3-triazol-5-yl)methoxy)-2-(pyridin-3-yl)thiazole-5-carboxamide [Mycobacterium tuberculosis, Mycolicibacterium smegmatis]; 4-((1-(7-hydroxy-2-oxo-2H-chromen-3-yl)-1H-1,2,3-triazol-5-yl)methoxy)-2-(pyridin-3-yl)thiazole-5-carboxylic acid [Mycobacterium tuberculosis, Mycolicibacterium smegmatis]; 4-((1-(7-hydroxy-2-oxo-2H-chromen-3-yl)-1H-1,2,3-triazol-5-yl)methoxy)-2-phenylthiazole-5-carboxylic acid [Mycobacterium tuberculosis, Mycolicibacterium smegmatis]; 4-((1-(7-methoxy-2-oxo-2H-chromen-3-yl)-1H-1,2,3-triazol-5-yl)methoxy)-2-(pyridin-2-yl)thiazole-5-carboxylic acid [Mycobacterium tuberculosis, Mycolicibacterium smegmatis]; 4-((1-(7-methoxy-2-oxo-2H-chromen-3-yl)-1H-1,2,3-triazol-5-yl)methoxy)-2-(pyridin-3-yl)thiazole-5-carboxamide [Mycobacterium tuberculosis, Mycolicibacterium smegmatis]; 4-((1-(7-methoxy-2-oxo-2H-chromen-3-yl)-1H-1,2,3-triazol-5-yl)methoxy)-2-(pyridin-3-yl)thiazole-5-carboxylic acid [Mycobacterium tuberculosis, Mycolicibacterium smegmatis]; 4-((1-(7-methoxy-2-oxo-2H-chromen-3-yl)-1H-1,2,3-triazol-5-yl)methoxy)-2-phenylthiazole-5-carboxylic acid [Mycobacterium tuberculosis, Mycolicibacterium smegmatis]; 4-[[1-(2-oxo-2H-1-benzopyran-3-yl)-1H-1,2,3-triazol-5-yl]methoxy]-2-(pyridin-2-yl)-1,3-thiazole-5-carboxamide [Mycobacterium tuberculosis, Mycolicibacterium smegmatis]; 4-[[1-(2-oxo-2H-1-benzopyran-3-yl)-1H-1,2,3-triazol-5-yl]methoxy]-2-phenyl-1,3-thiazole-5-carboxamide [Mycobacterium tuberculosis, Mycolicibacterium smegmatis]; 4-[[1-(7-hydroxy-2-oxo-2H-1-benzopyran-3-yl)-1H-1,2,3-triazol-5-yl]methoxy]-2-(pyridin-2-yl)-1,3-thiazole-5-carboxamide [Mycobacterium tuberculosis, Mycolicibacterium smegmatis]; 4-[[1-(7-hydroxy-2-oxo-2H-1-benzopyran-3-yl)-1H-1,2,3-triazol-5-yl]methoxy]-2-phenyl-1,3-thiazole-5-carboxamide [Mycobacterium tuberculosis, Mycolicibacterium smegmatis]; 4-[[1-(7-methoxy-2-oxo-2H-1-benzopyran-3-yl)-1H-1,2,3-triazol-5-yl]methoxy]-2-(pyridin-2-yl)-1,3-thiazole-5-carboxamide [Mycobacterium tuberculosis, Mycolicibacterium smegmatis]; 4-[[1-(7-methoxy-2-oxo-2H-1-benzopyran-3-yl)-4,5-dihydro-1H-1,2,3-triazol-5-yl]methoxy]-2-phenyl-1,3-thiazole-5-carboxamide [Mycobacterium tuberculosis, Mycolicibacterium smegmatis]; novobiocin [Mycobacterium tuberculosis, Mycolicibacterium smegmatis]
Cloning: expressed in Escherichia coli BL21 (DE3) pLysS cells [Mycolicibacterium smegmatis, Mycobacterium tuberculosis]
Purification: Ni-NTA column chromatography [Mycolicibacterium smegmatis, Mycobacterium tuberculosis]
Names used: DNA gyrase [Mycolicibacterium smegmatis, Mycobacterium tuberculosis]; GyrB [Mycolicibacterium smegmatis, Mycobacterium tuberculosis]; type II topoisomerase [Mycolicibacterium smegmatis, Mycobacterium tuberculosis]

Bedez, C.; Lotz, C.; Batisse, C.; Broeck, A.; Stote, R.; Howard, E.; Pradeau-Aubreton, K.; Ruff, M.; Lamour, V. Post-translational modifications in DNA topoisomerase 2alpha highlight the role of a eukaryote-specific residue in the ATPase domain (2018), Sci. Rep., 8, 9272 .
Organisms: Homo sapiens
Protein: TOP2A (P11388)
Substrates and products: ATP + catenated kinetoplast DNA -> ADP + phosphate + decatenated kinetoplast DNA; ATP + negatively supercoiled pUC19 DNA -> ADP + phosphate + relaxed pUC19 DNA
kcat: 0.3 s-1 for ATP (recombinant mutant enzyme K168A from Saccharomyces cerevisiae cells, at pH 7.9 and 30°C); 2.05 s-1 for ATP (recombinant enzyme from Saccharomyces cerevisiae cells, at pH 7.9 and 30°C); 2.7 s-1 for ATP (recombinant enzyme from BHK-21 cells, at pH 7.9 and 30°C)
Post-translational modification: acetylation (acetylation of specific sites involved in the allosteric regulation of the enzyme provide a mechanism for modulation of its catalytic activity); phosphoprotein
Variants: K168A (the mutant exhibits 7fold impaired DNA cleavage activity and no decatenation activity compared to the wild type enzyme)
Thermal stability: 49.2 °C (melting temperature of the wild type ATPase domain)
Cloning: expressed in Saccharomyces cerevisiae and in BHK-21 cells
Names used: DNA topoisomerase 2alpha; Top2alpha; type 2 DNA topoisomerase

Petrella, S.; Capton, E.; Raynal, B.; Giffard, C.; Thureau, A.; Bonnete, F.; Alzari, P.M.; Aubry, A.; Mayer, C. Overall structures of Mycobacterium tuberculosis DNA gyrase reveal the role of a Corynebacteriales GyrB-specific insert in ATPase activity (2019), Structure, 27, 579-589.e5 .
Organisms: Mycobacterium tuberculosis, Mycobacterium tuberculosis ATCC 25618, Mycobacterium tuberculosis H37Rv
Protein: gyrA (P9WG47), gyrB (P9WG45) (subunits a and b) [Mycobacterium tuberculosis, Mycobacterium tuberculosis ATCC 25618, Mycobacterium tuberculosis H37Rv]
Natural substrates and products: ATP + H2O -> ADP + phosphate [Mycobacterium tuberculosis, Mycobacterium tuberculosis H37Rv, Mycobacterium tuberculosis ATCC 25618]
Substrates and products: negative DNA supercoiling activity assays using relaxed pBR322 DNA as substrate, and ATPase assays [Mycobacterium tuberculosis, Mycobacterium tuberculosis H37Rv, Mycobacterium tuberculosis ATCC 25618]
KM: 0.3 mM for ATP (enzyme mutant GyrBADELTAC-loop, pH 7.5, 30°C) [Mycobacterium tuberculosis]; 0.7 mM for ATP (enzyme mutant GyrBAmC-loop (E221K/D225K/E228K/R236E/H244A), pH 7.5, 30°C) [Mycobacterium tuberculosis]; 0.7 mM for ATP (wild-type enzyme GyrBA, pH 7.5, 30°C) [Mycobacterium tuberculosis]; 0.75 mM for ATP (enzyme dimeric mutant GyrBA57DELTAC-loop, pH 7.5, 30°C) [Mycobacterium tuberculosis]; 0.8 mM for ATP (enzyme dimeric mutant GyrBA57, pH 7.5, 30°C) [Mycobacterium tuberculosis]; 1 mM for ATP (enzyme mutant GyrBAKKK (D211K/E212K/E213K/E214K), pH 7.5, 30°C) [Mycobacterium tuberculosis]
kcat: 0.05 s-1 for ATP (wild-type enzyme GyrBA, pH 7.5, 30°C) [Mycobacterium tuberculosis]; 0.06 s-1 for ATP (enzyme dimeric mutant GyrBA5, pH 7.5, 30°C) [Mycobacterium tuberculosis]; 0.06 s-1 for ATP (enzyme dimeric mutant GyrBA57DELTAC-loop, pH 7.5, 30°C) [Mycobacterium tuberculosis]; 0.08 s-1 for ATP (enzyme mutant GyrBAmC-loop (E221K/D225K/E228K/R236E/H244A), pH 7.5, 30°C) [Mycobacterium tuberculosis]; 0.09 s-1 for ATP (enzyme mutant GyrBAKKK (D211K/E212K/E213K/E214K), pH 7.5, 30°C) [Mycobacterium tuberculosis]; 0.11 s-1 for ATP (enzyme mutant GyrBADELTAC-loop, pH 7.5, 30°C) [Mycobacterium tuberculosis]
kcat/KM: 0.071 mM-1 s-1 for ATP (wild-type enzyme GyrBA, pH 7.5, 30°C) [Mycobacterium tuberculosis]; 0.075 mM-1 s-1 for ATP (enzyme dimeric mutant GyrBA5, pH 7.5, 30°C, pH 7.5, 30°C7) [Mycobacterium tuberculosis]; 0.08 mM-1 s-1 for ATP (enzyme dimeric mutant GyrBA57DELTAC-loop, pH 7.5, 30°C) [Mycobacterium tuberculosis]; 0.09 mM-1 s-1 for ATP (enzyme mutant GyrBAKKK (D211K/E212K/E213K/E214K), pH 7.5, 30°C) [Mycobacterium tuberculosis]; 0.114 mM-1 s-1 for ATP (enzyme mutant GyrBAmC-loop (E221K/D225K/E228K/R236E/H244A), pH 7.5, 30°C) [Mycobacterium tuberculosis]; 0.367 mM-1 s-1 for ATP (enzyme mutant GyrBADELTAC-loop, pH 7.5, 30°C) [Mycobacterium tuberculosis]
Function: the C-loop (residues 214-245), a Corynebacteriales-specific GyrB insert, stabilizes the a specific open N-gate conformation of the enzyme, structure overview. The N-gate of GyrBA57 (Mtb) gyrase lies in an extremely open conformation. The C-loop plays a role in the ATPase activity of the enzyme. The open N-gate state persists even in the DNA-free gyrase-AMPPNP complex and an unexpected connection between the ATPase and cleavage core domains mediated by two Corynebacteriales-specific motifs, respectively, the C-loop and DEEE-loop. The C-loop participates in the stabilization of this open conformation, explaining why this gyrase has a lower ATPase activity. Structure-function analysis, ATPase domain structure [Mycobacterium tuberculosis]; physiological function (type II DNA topoisomerases are ubiquitous enzymes that manage DNA reorganization, and are therefore essential for many cellular events that take place during cell life. Using ATP as a cofactor, they control DNA topology by adding or removing DNA supercoils and by tangling or knotting DNA. Topoisomerases achieve these topological rearrangements through a succession of dissociation/association events of three domain-dimerization interfaces, which function as open/closed gates, to allow the movement of one DNA duplex through another) [Mycobacterium tuberculosis]
Variants: D211K/E212K/E213K/E214K (site-directed mutagenesis, the GyrBAKKKK mutant comprises the charge-reversal mutation of all the acidic residues composing the DEEE loop into basic ones (211DEEE214 into 211KKKK214)) [Mycobacterium tuberculosis]; E221K/D225K/E228K/R236E/H244A (site-directed mutagenesis, mutant GyrBAmC-loop, the substitution of five residues in the C-loop which are implicated in salt bridges or strong hydrogen interactions participating to the stabilization of the N-gate extremely open conformation) [Mycobacterium tuberculosis]; the subunits GyrB and GyrA57 are linked into a single polypeptide chain (termed GyrBA57) leading to an enzyme (full-length GyrB-GyrA57)2 with a total molecular weight of almost 260 kDa (by analytical ultracentrifugation) and four ATPases domains. Construction of the GyrBA57DELTAC-loop truncated mutant. The two GyrBA57 and GyrBA57DC-loop enzymes are dimeric in solution. Structure modelling [Mycobacterium tuberculosis]
Subunits: heterodimer (subunits GyrB and GyrA57) [Mycobacterium tuberculosis]; quaternary organization and interdomain connections of full-length (GyrB-GyrA57)2 gyrase, structure analysis, detailed overview [Mycobacterium tuberculosis]
pH optimum: 7.5 (assay at) [Mycobacterium tuberculosis]
Temperature optimum: 30 °C (ATPase assay at) [Mycobacterium tuberculosis]; 37 °C (negative DNA supercoiling activity assay at) [Mycobacterium tuberculosis]
Crystal structure: recombinant engineered DNA gyrase GyrBA57 in apo- and AMPPNP-bound forms, sitting-drop vapour diffusion method, mixing of 10 mg/mlGyrBA57 in presence or absence of Mg2+ or 5 mM MgCl2 plus 2.5 mM AMPPNP, or in the presence of 1 mM AMPPNP plus 8 mM oligonucleotides, with 100 mM sodium acetate, 100 mM MES, pH 6.5, 26% PEG 400, 25% ethylene glycol, and 10 mM MgCl2 (for Apo-GyrBA57 and AMPPNP-bound GyrBA57, respectively), X-ray diffraction structure determination and analysis at 2.6 A and 3.3 A resolution, respectively [Mycobacterium tuberculosis]
Cloning: Mycobacterium tuberculosis encodes only one type II topoisomerase, i.e. DNA gyrase, recombinant expression of wild-type and mutant enzymes [Mycobacterium tuberculosis]
Names used: ATPase [Mycobacterium tuberculosis]; DNA gyrase [Mycobacterium tuberculosis]